Compound: 2-Nitrophenol
KEGG compound C01988
Also called: o-Nitrophenol

Properties
Formula: C6H5NO3
Exact mass: 139.0269
Mol weight: 139.11

Reactions
2-Nitrophenol + Oxygen + 2 NADPH + 2 H+ <=> Catechol + Nitrite + 2 NADP+ + H2O (R00828, EC 1.14.13.31)

Cross-references
CAS: 88-75-5
PubChem: 5085
ChEBI: 16260
PDB-CCD: OPO[PDBj]
NIKKAJI: J355G
